Type: protein
Organism: Homo sapiens

Curated causal relations that act on it:
ATG9A (Autophagy-related protein 9A) up-regulates the activity of [this protein] by binding.
  Evidence (PMID 25266655; Homo sapiens): Our data suggest that the localization of mammalian Atg9A to autophagosomes requires phosphorylation on the C terminus of Atg9A at S761, which creates a 14-3-3ζ docking site. Under basal conditions, this phosphorylation is maintained at a low level and is dependent on both ULK1 and AMPK.

Regulated entity: YWHAE
Identifier: P62258
Protein name: 14-3-3 protein epsilon